ADP/ATP translocase 1 (SLC25A4, UniProt P12235)

Organism: Homo sapiens

Function:
Catalyzes the exchange of ADP and ATP across the mitochondrial inner membrane

Transport:
Adenosine diphosphate: Mitochondrial Outer Membrane => Mitochondrial Matrix; Adenosine triphosphate: Mitochondrial Outer Membrane <= Mitochondrial Matrix; transporter in Mitochondrial Inner Membrane